RPS3 (Homo sapiens): relations recorded in PhosphoSitePlus

RPS3 has its phosphorylation controlled by AKT1 [PMID 20605787, 24522204]; CDK1 [PMID 15302935, 15570572, 16565220, 16964243, 17287340, 17924679 and 61 more]; IKBKB [PMID 21399639, 21712546, 21983960, 23312004, 25159151]; MAPK1 [PMID 15950189, 17560175]; MAPK3 [PMID 15950189, 17560175]; PRKCD [PMID 15302935, 15570572, 16565220, 16964243, 17287340, 17924679 and 61 more].